Organism: Homo sapiens

Regulation collected from pathway and interaction resources:
- CDK5 (Cyclin-dependent kinase 5) inhibits [this gene product] [HPRD, PhosphoSite, REACH, SIGNOR, dbPTM, iPTMnet, phosphoELM; PMID 19647514, 21220307, 23071094, 27595231, 28178239, 29152905, 30612880, 17287340, 17924679, 18220336, 18669648, 18691976, 19369195, 19413330, 19690332]
- RPS6KB1 (Ribosomal protein S6 kinase beta-1) activates [this gene product] [PhosphoSite, REACH, SIGNOR, Sparser; PMID 28178239, 29152905, 29420210, 34039958]
- IKBKB (Inhibitor of nuclear factor kappa-B kinase subunit beta) acts on [this gene product] [PhosphoPoint, SPIKE; PMID 14743216, 17145710]
- MAP3K14 (Mitogen-activated protein kinase kinase kinase 14) acts on [this gene product] [PhosphoPoint, SPIKE; PMID 14743216, 17145710]
- MAP3K7 (Mitogen-activated protein kinase kinase kinase 7) acts on [this gene product] [PhosphoPoint, SPIKE; PMID 14743216, 17145710]
- RIPK3 (Receptor-interacting serine/threonine-protein kinase 3) activates [this gene product] [KEGG, PhosphoPoint, SPIKE; PMID 14743216, 17145710]
- MAP3K5 (Mitogen-activated protein kinase kinase kinase 5) acts on [this gene product] [HPRD, PhosphoPoint; PMID 11096076]
- Signalling regulators without a cited paper, each acts on [this gene product]: CHEK1 [PhosphoSite, iPTMnet]
- ATF4 (Cyclic AMP-dependent transcription factor ATF-4) induces transcription of [this gene product] [ReMap, SIGNOR, DoRothEA confidence D; PMID 33384352]
- Phosphorylation at Ser886 by CDK5 [HPRD, PhosphoSite, REACH, SIGNOR, dbPTM, phosphoELM; PMID 19647514, 21220307, 29152905, 17287340, 17924679, 18220336, 18669648, 18691976, 19369195, 19413330, 19690332]
- Phosphorylation at Ser910 by CHEK1 [PhosphoSite]
- Phosphorylation at Ser999 by RPS6KB1 [PhosphoSite, REACH, SIGNOR, Sparser; PMID 28178239, 29152905, 29420210, 34039958]; CDK5 [PhosphoSite, REACH; PMID 30612880]
- Binding partners, no direction known: AIMP2 [HINT, HPRD; PMID 18695251, 26472928, 31473157, 31576228, 9878398]; ARL4D [HPRD, SPIKE; PMID 16169070]; ASL [HPRD, SPIKE; PMID 16189514]; CPNE3 [HPRD, SPIKE; PMID 16169070]; DUSP11 [HPRD, SPIKE; PMID 16169070]; [this gene product] [DIP, HINT; PMID 23263184, 26472928, 28501621, 31576228, 34360555, 36854028, 37212275]; HSCB [HINT, IntAct; PMID 24606901, 28380382]; HSP90AA1 [HPRD, Lit-BM-17, SPIKE; PMID 10913161, 16189514]; IARS1 [HINT, HPRD, IntAct, Lit-BM-17, SPIKE; PMID 10913161, 11142386, 33961781, 36347866, 9556618, 30021884]; KARS1 [HINT, IntAct; PMID 21220307, 22386318, 33961781]; NELFCD [HPRD, SPIKE; PMID 16169070]; PRRC2A [HPRD, SPIKE; PMID 14667819, 16713569]; RARS1 [HINT, HPRD, IntAct; PMID 33961781, 9556618, 10801842]; RNF11 [HPRD, SPIKE; PMID 15231748, 16189514]; SMAD9 [HPRD, SPIKE; PMID 15231748, 16189514]; SYNCRIP [HINT, HPRD, IntAct; PMID 21220307, 22386318, 15479637]; TRAF2 [HPRD, SPIKE; PMID 16189514, 16713569]

Intercellular roles and location: intracellular
NetPath pathways: T Cell Receptor (TCR); Thymic stromal lymphopoietin (TSLP)

Target: EPRS1
Identifier: P07814
Protein name: Bifunctional glutamate/proline--tRNA ligase